Published model iRS1563: Valine, leucine and isoleucine biosynthesis
Organism: Zea mays
14 reactions and 19 genes.
The model file names no subsystems; reactions are grouped by the subsystem or pathway that their identifiers have in BiGG, VMH, KEGG or MetaCyc, so a group may be only a fragment of its pathway.

reaction | equation | compartment | EC | gene rule | PMID
R00994_c: (2R,3S)-3-methylmalate:NAD+ oxidoreductase | NADH + CO2 + 2-Oxobutanoate <=> NAD+ + D-erythro-3-Methylmalate | cytoplasm | - | LOC100272721 | -
R03896_c: (R)-2-Methylmalate hydro-lyase | (R)-2-Methylmalate <=> H2O + 2-Methylmaleate | cytoplasm | - | GRMZM2G062056 | -
R04001_c: 3-Isopropylmalate hydro-lyase | (2R,3S)-3-Isopropylmalate <=> H2O + 2-Isopropylmaleate | cytoplasm | - | GRMZM2G034143 | -
R03968_c: 2-Isopropylmalate hydro-lyase | (2S)-2-Isopropylmalate <=> H2O + 2-Isopropylmaleate | cytoplasm | - | GRMZM2G109472 | -
R04426_c: 3-Isopropylmalate:NAD+ oxidoreductase | NAD+ + (2R,3S)-3-Isopropylmalate <=> NADH + H+ + (2S)-2-Isopropyl-3-oxosuccinate | cytoplasm | - | ((LOC100382182 and LOC100382182) and LOC100280449) or LOC100193340 | -
R01652_c: 2-Oxo-4-methyl-3-carboxypentanoate decarboxylation | 2 H+ + (2S)-2-Isopropyl-3-oxosuccinate => CO2 + 4-Methyl-2-oxopentanoate | cytoplasm | - | aos2 | -
R04440_c: (R)-2,3-Dihydroxy-3-methylbutanoate:NADP+ oxidoreductase (isomerizing) | NADP+ + (R)-2,3-Dihydroxy-3-methylbutanoate <=> NADPH + H+ + 3-Hydroxy-3-methyl-2-oxobutanoic acid | cytoplasm | - | LOC100191922 or LOC100274191 | -
R05071_c: (S)-2-Acetolactate methylmutase | (S)-2-Acetolactate <=> 3-Hydroxy-3-methyl-2-oxobutanoic acid | cytoplasm | - | LOC100216767 | -
R04441_c: (R)-2,3-Dihydroxy-3-methylbutanoate hydro-lyase | (R)-2,3-Dihydroxy-3-methylbutanoate => H2O + 3-Methyl-2-oxobutanoic acid | cytoplasm | - | LOC100284299 | -
R01213_c: acetyl-CoA:3-methyl-2-oxobutanoate C-acetyltransferase (thioester-hydrolysing, carboxymethyl-forming); 3-Carboxy-3-hydroxy-4-methylpentanoate 3-methyl-2-oxobutanoate-lyase (CoA-acetylating) | H2O + Acetyl-CoA + 3-Methyl-2-oxobutanoic acid => CoA + (2S)-2-Isopropylmalate | cytoplasm | - | LOC541648 | -
R01215_c: L-Valine:pyruvate aminotransferase | L-Alanine + 3-Methyl-2-oxobutanoic acid => Pyruvate + L-Valine | cytoplasm | - | LOC542093 or LOC542093 or LOC542573 | -
R05068_c: (R)-2,3-Dihydroxy-3-methylpentanoate:NADP+ oxidoreductase (isomerizing) | NADP+ + (R)-2,3-Dihydroxy-3-methylpentanoate <=> NADPH + H+ + (R)-3-Hydroxy-3-methyl-2-oxopentanoate | cytoplasm | - | LOC100280465 | -
R05069_c: (S)-2-Aceto-2-hydroxybutanoate:NADP+ oxidoreductase (isomerizing) | (S)-2-Aceto-2-hydroxybutanoate => (R)-3-Hydroxy-3-methyl-2-oxopentanoate | cytoplasm | - | LOC100283464 and LOC100283464 | -
R05070_c: (R)-2,3-Dihydroxy-3-methylpentanoate hydro-lyase | (R)-2,3-Dihydroxy-3-methylpentanoate => H2O + (S)-3-Methyl-2-oxopentanoic acid | cytoplasm | - | LOC541913 or GRMZM2G125268 | -

Genes: LOC100272721, LOC541648, LOC542093, LOC542573, aos2, GRMZM2G062056, GRMZM2G109472, GRMZM2G034143, LOC100382182, LOC100280449, LOC100193340, LOC100191922, LOC100274191, LOC100284299, LOC100280465, LOC100283464, LOC541913, GRMZM2G125268, LOC100216767